Caption: An SAQ-integrated clinical pathway for patients with chronic coronary syndromes. Patients presenting with angina undergo baseline SAQ assessment, initial diagnostic testing, and phenotyping into obstructive vs. ANOCA/INOCA categories. Obstructive CAD is typically assessed with FFR/iFR ± IVUS/OCT, whereas ANOCA/INOCA phenotypes require microvascular or vasospasm testing (CFR, IMR, acetylcholine). Therapy is tailored to the identified mechanism. Follow-up SAQ assessment is performed at predefined timepoints (4–12 weeks, 6–12 months) to evaluate clinically meaningful improvements. An increase of ≥5 points in any SAQ domain represents the minimal clinically important difference (MCID). A lack of improvement triggers re-phenotyping and therapy escalation
Paper: The Seattle Angina Questionnaire and Quality of Life in Chronic Coronary Syndrome: Opportunities for Implementation in Bulgarian Clinical Practice—A Narrative Review. Velina Doktorova, et al. Medicina (Kaunas). 2025 Nov;61(11). PMC12654447, F1
Pathway figure: An SAQ-integrated clinical pathway for patients with chronic coronary syndromes
